SynGO synapse annotation of RPS19
Organism: Homo sapiens
Type: Gene Ontology causal activity model
Rationale: Human PSD was isolated from neocortical biopsies of nine adults and subjected to mass-spectrometry analysis. Supplementary Table 12 lists 748 proteins that were detected in all three replicates ("consensus hPSD").. Experimental description: "Biopsies of adults"
Gene products: RPS19

Annotated activities:
1. activity of RPS19 [cell fractionation, mass spectrometry: PMID 21170055]
   occurs in: postsynaptic density (part of neocortex) [PMID 21170055]